cad-1 (WB:WBGene00000278)
GO-CAM causal activity model. Organism: Caenorhabditis elegans.

Annotated activities:
- WBGene00000278 acts causally upstream of or within programmed necrotic cell death [genetic interaction: PMID 22157748]